A biochemical reaction

Equation:
Agaritine + Acceptor <=> 4-Hydroxymethylphenylhydrazine + gamma-L-Glutamyl-acceptor

Compounds:
  Agaritine (C01550, C12H17N3O4)
  gamma-L-Glutamyl-acceptor (C03649, C5H9N2O3R)
  4-Hydroxymethylphenylhydrazine (C03994, C7H10N2O)
  Acceptor (C16722, NH2R)

Substrate-product pairs:
  Agaritine / 4-Hydroxymethylphenylhydrazine (RC00962)
  gamma-L-Glutamyl-acceptor / Acceptor (RC00992)

This reaction is (gamma-L-glutamyl)-N1-(4-hydroxymethylphenyl)hydrazine:(acceptor) gamma-glutamyltransferase.
KEGG reaction R03609

Enzymes:
  agaritine gamma-glutamyltransferase (EC 2.3.2.9)
